CHAT (Homo sapiens): relations recorded in KEGG
These relations were computed from reaction records, so a cited paper may support only one of the underlying steps.

CHAT catalyses a step that follows the step catalysed by AANAT [PMID 8661026, 10861222]; ACAA1 [PMID 6766863, 11330072]; ACAA2 [PMID 18371312]; ACACA; ACAT1 [PMID 5725512, 17371050]; ACSM5; ACSS2 [PMID 1339386, 10843999, 10861222, 12623130]; AKR1B10; ALDH6A1 [PMID 1527093]; DLAT; GCAT; LPCAT2; NAGS; PAFAH2; PDHB; SAT2 [PMID 10861222, 12803540].
CHAT catalyses a step that precedes the step catalysed by AACS [PMID 1339386, 7061490, 10843999, 10861222, 12623130, 20102333 and 1 more]; AANAT [PMID 8661026, 10861222]; AASDHPPT [PMID 1339386, 11286508, 12815048]; ACAA1 [PMID 6766863, 11330072]; ACAA2 [PMID 18371312]; ACAT1 [PMID 5725512, 17371050]; ACOT2; ACSL4 [PMID 1339386, 10861222, 11889465, 12525535, 15292367, 18003621 and 1 more]; ACSM5; ACSS2 [PMID 1339386, 10843999, 10861222, 12623130]; AKR1B10; ALAS1; ALAS2; ALDH6A1 [PMID 1527093, 10947204]; ASAH1; AWAT2; BAAT [PMID 9153233, 10092594, 10578051, 10817395, 10861222, 10884298 and 7 more]; CERS1; CES5A; COASY; CPT1A [PMID 44, 3955080, 7551818, 7977144, 8214594, 8491807 and 30 more]; CPT1B [PMID 44, 3955080, 7551818, 7977144, 8214594, 8491807 and 30 more]; CPT1C [PMID 44, 3955080, 7551818, 7977144, 8214594, 8491807 and 29 more]; CPT2 [PMID 44, 1528846, 3955080, 7551818, 7977144, 8214594 and 30 more]; DLAT.
CHAT catalyses a step that precedes the step catalysed by DLD [PMID 2365818, 3718468, 9621512]; DLST; ELOVL6; GCAT; HIBCH; LPCAT2; NAGS; OGDH; OGDHL; PAFAH2; PDHB; PIGW; PPT1; SAT2 [PMID 10861222, 12803540]; SCP2 [PMID 10706581]; SLC27A5 [PMID 1339386, 10479480, 10749848, 10861222, 11980911, 16357361 and 3 more]; SOAT1; SPTLC1; SUCLA2; SUCLG1; SUCLG2.